Pathway figure: Regulatory interaction network of differentially modified aging-related proteins and functional module
Paper: A Multi-PTM omics atlas uncovers novel aging regulators in colorectal cancer. Yujie Zhang, et al. BMC Cancer. 2026;26(NA). PMC12849341, F5
Automatic matches of the figure's words to Homo sapiens gene names (unchecked): PPIA, HDAC6, VEGFA, HADHA, SDHA, YWHAE, SLC25A3, PARK7, MAPK14, ATM, EEF2, CDC42, PXN, RPTOR, PTK2, PTK2B, PPP2CA, PRKCD, LMNA, EIF4E, GSK3B, MAPK1, RPS3, STAT3, SLC25A5, H2BC13, RAN, ERBB2, YBX1, NME2, GAPDH, ITGB3, TXN, SFN, VCP, SOD2, ERCC5, PCNA, TFRC, HSPD1, VDAC3, TRIM25, SLC25A4, NBN, TP53BP1, VIM, SDC1, CYBB, RIPK3

Caption: Regulatory interaction network of differentially modified aging-related proteins and functional module. A Global PPI network showing interactions among differentially modified proteins. This network highlights proteins involved in cellular senescence and aging-related pathways. It shows how these proteins interact with each other to regulate key biological processes in CRC. B-E Subnetwork analysis showing functional modules related to mitochondrial metabolism (B), oxidative phosphorylation (C), signal transduction and stress response (D), and cell cycle regulation (E)
